Organism: Burkholderia ambifaria (strain MC40-6)

Member: Enoyl-[acyl-carrier-protein] reductase [NADH], gene fabV (BamMC406_5339), UniProt B1Z1S8, EC 1.3.1.9
  a 2,3-saturated acyl-[ACP] + NAD(+) = a (2E)-enoyl-[ACP] + NADH + H(+) [RHEA:10240]
  Evidence for the pathway: by sequence model

Pathway: fatty acid biosynthesis (lipid metabolism) in Burkholderia ambifaria (strain MC40-6).
